IES3 (SGD:S000004042)
Organism: Saccharomyces cerevisiae S288C
Type: Gene Ontology causal activity model

Annotated activities:
- IES3 acts in telomere maintenance via recombination [genetic interaction: PMID 23390378]
- IES3 acts in telomere maintenance [mutant phenotype: PMID 17562861]
- IES3 acts in subtelomeric heterochromatin formation [mutant phenotype: PMID 17562861]
- IES3 has no recorded molecular function [no data found: GO_REF:0000015]
- IES3 acts in chromatin remodeling [direct assay: PMID 12887900]
Other statements:
- IES3 (located in nucleus) [high throughput direct assay: PMID 14562095]
- IES3 (part of Ino80 complex) [direct assay: PMID 12887900]